Thiamine-HCl (cpd30680) in ModelSEED biochemistry

Synonyms: thiamine HCl

MetaCyc CPD-22876

Formed in:
- Thiamine-HCl [inside] <=> Thiamine-HCl [outside] (rxn39199)